Pathway: L-histidine degradation into L-glutamate
Organism: Rhizorhabdus wittichii (strain DSM 6014 / CCUG 31198 / JCM 15750 / NBRC 105917 / EY 4224 / RW1) (Sphingomonas wittichii)

Class: Amino-acid degradation

Sub-pathway: N-formimidoyl-L-glutamate from L-histidine
Step 2 of 3: Urocanate hydratase, gene hutU (Swit_4630), UniProt A5VFA2, EC 4.2.1.49
  4-imidazolone-5-propanoate = trans-urocanate + H2O [RHEA:13101]
  Cofactors: NAD(+)
  Location: Cytoplasm
  Function: Catalyzes the conversion of urocanate to 4-imidazolone-5-propionate.
  Evidence for the pathway: by sequence model
Step 3 of 3: Imidazolonepropionase, gene hutI (Swit_4633), UniProt A5VFA5, EC 3.5.2.7
  4-imidazolone-5-propanoate + H2O = N-formimidoyl-L-glutamate [RHEA:23660]
  Cofactors: Zn(2+), Fe(3+)
  Location: Cytoplasm
  Evidence for the pathway: by sequence model
